EC 1.14.14.11: styrene monooxygenase

Reaction catalysed:
- styrene + FADH2 + O2 = (S)-styrene oxide + FAD + H2O + H(+)
Comments:
- The enzyme catalyzes the first step in the aerobic styrene degradation pathway.
- It forms a two-component system with a reductase (StyB) that utilizes NADH to reduce FAD, which is then transferred to the oxygenase.
Class: Oxidoreductases (EC 1.-.-.-) > Acting on paired donors, with incorporation or reduction of molecular oxygen. The oxygen incorporated need not be derived from O2 (EC 1.14.-.-) > With reduced flavin or flavoprotein as one donor, and incorporation of one atom of oxygen (EC 1.14.14.-)
Rhea reactions: styrene + FADH2 + O2 = (S)-styrene oxide + FAD + H2O + H(+) (RHEA:31727)
Pathways recorded on its proteins:
- Aromatic compound metabolism (2)

Swiss-Prot proteins (2 in 2 organisms):
- Pseudomonas fluorescens: styA (O06834)
- Pseudomonas sp: styA (O50214)
